Candidate Homo sapiens genes, from OCR of the figure and alias matching: TNF, ERBB2, SRC, MTOR

Caption: Graphical scheme that illustrates the general structures and action principles for ALCAM, c-FLIP, and caveolin (RTKs: tyrosine kinase receptors, OD: caveolin scaffolding domain, Fas-R/Fas-L, TRAIL/TRAIL-R (DR4, DR5), TNF/TNF-R: death-receptor mediated apoptosis pathway, DISC: Death Inducing Signaling Complex, cas-8: caspase-8, cas-10: caspase-10, and eNOS, Src, ErbB-2/MAPK, Erk, Wnt, NF-κB, and PI3K/AKT/mTOR: signaling pathways).
Paper: Lesser-Known Molecules in Ovarian Carcinogenesis. Ludmila Lozneanu, et al. Biomed Res Int. 2015;2015:321740. PMC4538335, F1
Pathway figure: Lesser-Known Molecules in Ovarian Carcinogenesis
